Organisms with evidence: Ajuga reptans
Source: PlantCyc 17.0

Steps:
1. 2 raffinose => stachyose + sucrose (EC 2.4.1)
   enzyme: stachyose synthase [Ajuga reptans], encoded by GGT1; inhibited by galactinol, sucrose (competitive); evidence: PMID 15034167, 12060258. Note: An enzyme with galactan:galactan galactosyltransferase (GGT) activity was purified from mature leaves of cold-grown Common Bugle (Ajuga reptans). Several galactosyl donors were tested as substrates. Under the conditions of the study, raffinose, stachyose and verbascose were almost equally effective substrates for the elongation of the sucrosyl oligosaccharide chain. The enzyme does appear to catalyze neither galactinol synthase (EC 2.4.1.123) nor raffinose synthase (EC 2.4.1.82) activity. Importantly, the enzyme did neither catalyze the transfer nor hydrolyse galactosyl groups from galactinol, UDP-galactose, melibiose, mannitriose and manninotetrose. The structure of the enzyme is difficult to assess: the native enzyme appears as a 212 kDa protein which, when run on an SDS-PAGE gel, shows three distinct bands on silver staining. It was speculated that the enzyme might form a homotetramer although the role of the additional two minor bands remains unclear. The gene encoding this protein was subsequently cloned. The recombinant protein expressed in tobacco protoplasts possesses the characteristics of its in vivo counterpart.
2. 2 stachyose => verbascose + raffinose (EC 2.4.1)
   enzyme: verbascose synthase [Ajuga reptans], encoded by GGT1; inhibited by sucrose (competitive); evidence: PMID 15034167, 12060258. Note: An enzyme with galactan:galactan galactosyltransferase (GGT) activity was purified from mature leaves of cold-grown Common Bugle (Ajuga reptans). Several galactosyl donors were tested as substrates. Under the conditions of the study, raffinose, stachyose and verbascose were almost equally effective substrates for the elongation of the sucrosyl oligosaccharide chain. The enzyme does appear to catalyze neither galactinol synthase (EC 2.4.1.123) nor raffinose synthase (EC 2.4.1.82) activity. Importantly, the enzyme did neither catalyze the transfer nor hydrolyse galactosyl groups from galactinol, UDP-galactose, melibiose, mannitriose and manninotetrose. The structure of the enzyme is difficult to assess: the native enzyme appears as a 212 kDa protein which, when run on an SDS-PAGE gel, shows three distinct bands on silver staining. It was speculated that the enzyme might form a homotetramer although the role of the additional two minor bands remains unclear. The gene encoding this protein was subsequently cloned. The recombinant protein expressed in tobacco protoplasts possesses the characteristics of its in vivo counterpart.
3. 2 verbascose => ajugose + stachyose (EC 2.4.1)
   enzyme: ajugose synthase [Ajuga reptans], encoded by GGT1; inhibited by sucrose (competitive); evidence: PMID 15034167, 12060258. Note: An enzyme with galactan:galactan galactosyltransferase (GGT) activity was purified from mature leaves of cold-grown Common Bugle (Ajuga reptans). Several galactosyl donors were tested as substrates. Under the conditions of the study, raffinose, stachyose and verbascose were almost equally effective substrates for the elongation of the sucrosyl oligosaccharide chain. The enzyme does appear to catalyze neither galactinol synthase (EC 2.4.1.123) nor raffinose synthase (EC 2.4.1.82) activity. Importantly, the enzyme did neither catalyze the transfer nor hydrolyse galactosyl groups from galactinol, UDP-galactose, melibiose, mannitriose and manninotetrose. The structure of the enzyme is difficult to assess: the native enzyme appears as a 212 kDa protein which, when run on an SDS-PAGE gel, shows three distinct bands on silver staining. It was speculated that the enzyme might form a homotetramer although the role of the additional two minor bands remains unclear. The gene encoding this protein was subsequently cloned. The recombinant protein expressed in tobacco protoplasts possesses the characteristics of its in vivo counterpart.

Genes (1): GGT1

This is the pathway ajugose biosynthesis II (galactinol-independent)

Identifier: PWY-5343
Pathway class: Glycan Pathways; Oligosaccharide Biosynthesis
Expected taxonomic range: Magnoliopsida
References: PMID 12060258, 15034167

Summary:
General Information: verbascose and ajugose are two members of the so-called 'raffinose series' of sucrosyl oligosaccharides (also known as raffinose family oligosaccharides, RFOs). Sucrosyl oligosaccharides represent a large portion of primary oligosaccharides in plants (defined as oligosaccharides synthesized by the action of a glycosyl transferase that mediates the transfer of a glycopyranosyl residue to either the glucopyranosyl or fructofuranosyl moiety of sucrose. They are differentiated from secondary oligosaccharides which are generated by the hydrolysis of higher oligosaccharides, polysaccharides or heterosides. For review, see ). Members of the raffinose series occur at least in traces in each plant family; it is one of the most widespread sucrosyl oligosaccharide series in flowering plants and might even be ubiquitous (see for review). This series comprises raffinose, stachyose, verbascose,ajugose (see also ajugose biosynthesis I (galactinol-dependent)) as well as several other compounds with a higher degree of polymerization (DP; the highest is a nonasaccharide; none of these higher-DP oligosaccharides in the series have not yet been named). The sugars of this series consist of α1,6-linked chains of D-galactose attached to the 6-glucosyl position of sucrose. They are synthesized in leaves, roots and tubers. Raffinose and stachyose are the two most commonly found oligosaccharides of this series (see stachyose biosynthesis). However, higher RFOs with DP are also found in certain species such as the frost-hardy Ajuga reptans, in which both short-chain and long-chain RFOs are present and have been speculated to act as antifreeze or antisalt agents [PMID 12232288, 12228647, 12223871, 10758476]. The biosynthesis of higher-DP RFOs appears to occurs via two routes: one is dependent on galactinol, and requires enzymes similar to that of the stachyose biosynthesis pathway, the other does not appear to require galactinol (this pathway). This latter route has been discovered recently [PMID 12232288, 12060258]. Enzymes of the pathway: A single enzyme has been described that can catalyze all the polymerization steps of this pathway. This enzyme, galactan:galactan galactosyltransferase, catalyzes the chain elongation of RFOs by transferring a terminal α-galactosyl residue from one RFO molecule to another instead of using galactinol as galactosyl donor [PMID 12060258, 15034167].
